Organism: Homo sapiens

Regulation collected from pathway and interaction resources:
- BRCA1 (Breast cancer type 1 susceptibility protein) induces transcription of [this gene product] [TransmiR; PMID 25912308]

Target: hsa-miR-593-5p
Identifier: MIMAT0003261